Text mining of the figure suggests these Homo sapiens genes: PRKCA, PRKCE, PRKCG, PRKCH, PRKCQ, PRKCB, PRKCD, PRKCI, PRKCZ, PRKD3, TRPM2, CA2, PARP1, PARP2, PARP3, TIPARP, PARP6, PARP8, PARP10, PARP15, PARP4, TNKS, PARP14, PARP16, PARP11, PARP12, TNKS2, PARP9

Caption: TRPM2-mediated signaling mechanism for EtOH-induced microglial cell death. Exposure to EtOH stimulates PKC and NOX to generate ROS, which, in turn, induce PARP-dependent ADP-ribose (ADPR) production and subsequent TRPM2 channel activation, leading to an increase in intracellular Ca2+ concentrations ([Ca2+]i) and cell death. Abbreviations: PKC, protein kinase C; NOX, nicotinamide adenine dinucleotide phosphate oxidase; ROS, reactive oxygen species; PARP, poly (ADP-ribose) polymerase; ADPR, ADP-ribose.
Paper: Ethanol Induces Microglial Cell Death via the NOX/ROS/PARP/TRPM2 Signalling Pathway. Muhammad Syahreel Azhad Sha’fie, et al. Antioxidants (Basel). 2020 Dec;9(12):1253. PMC7763998, Figure 5
Pathway figure: TRPM2-mediated signaling mechanism for EtOH-induced microglial cell death
